Pathway figure: Vitamin D Pathways: An Overview (source: Nutrients 2016, 8, 319) []
Paper: The vitamin D paradox in Black Americans: a systems-based approach to investigating clinical practice, research, and public health - expert panel meeting report. LaVerne L. Brown, et al. BMC Proc. 2018;12(Suppl 6):6. PMC5954269, Fig. 1
Text mining of the figure suggests these Homo sapiens genes: DBP, CYP27A1, CYP2R1, CYP24A1, PTH, CYP27B1

Caption: Vitamin D Pathways: An Overview (source: Nutrients 2016, 8, 319) []. The conversion of vitamin D to the active metabolite, 1,25(OH)2D, is shown. The pathway starts with the exposure of vitamin D from dietary sources or via cutaneous synthesis following UVB radiation. Vitamin D is bound to VDBP and transported to the liver where it is converted to 25(OH)D, the current biomarker for vitamin D status. PTH enhances 1-alpha hydroxylase in the kidneys which is responsible for the conversion of the inactive metabolite, 25(OH)D, to the active metabolite, 1,25(OH)2D. The entire pathway is tightly regulated via catabolic and feedback loop processes as shown
